Organism: Escherichia coli K-12 MG1655
Source: RegulonDB 14.5
Location: 2959060-2964177, reverse strand
Promoter sequences: the transcription start is the capital letter

Genes in order:
1. ppdA (b2826): prepilin-type N-terminal cleavage/methylation domain-containing protein PpdA
2. ppdB (b2825): prepilin-type N-terminal cleavage/methylation domain-containing protein PpdB
3. ygdB (b2824): DUF2509 domain-containing protein YgdB
4. ppdC (b2823): prepilin-type N-terminal cleavage/methylation domain-containing protein PpdC
5. recC (b2822): exodeoxyribonuclease V subunit RecC

Transcription units:
- recC, from promoter recCp (sigma70), start -79 from recC, sequence tgccaactggcaggtcaaccgaatgcagacatcgcaggcgggatgtgtcagcatcagcgtTacgctagtttcacccggggg. Unrated evidence, PMID 29559967.
- ppdA, ppdB, ygdB, ppdC, recC, from promoter ppdAp (sigma28), start -43 from ppdA, sequence gaaattttgcaacgtcctgcaacggcgtaaatagtccggaagatgcgccgaagaaatagaAactggccctcgtcttttttt; activated by FlhDC. Weak evidence.

Operon: ppdAB-ygdB-ppdC-recC
